Regulator: MCM3AP (minichromosome maintenance complex component 3 associated protein)
Species: Homo sapiens
Database: CollecTRI2
Regulator class: candidate transcription cofactor
Content: signed links from curated resources and from text mining of abstracts (ExTRI2); counts in brackets are statements of an increase or a decrease

Activated targets (2):
- DPP4 (dipeptidyl peptidase 4): ExTRI2; PMID 32714856
- SGO1 (shugoshin 1): ExTRI2 (2 up, 0 down); PMID 20384790

Repressed targets (2):
- AICDA (activation induced cytidine deaminase): ExTRI2; PMID 28541550
- GLB1 (galactosidase beta 1): ExTRI2 (0 up, 2 down); PMID 17903179

Targets with no sign in the literature, given a positive sign by the database's default rules (1):
- MCM3 (minichromosome maintenance complex component 3): ExTRI2; PMID 16914116
